RGS4 (regulator of G-protein signaling 4)
Signalling relations curated in SPIKE. Organism: Homo sapiens.

- Interacts with: COPB1 (IP) [PMID 16713569]; COPB2 (IP) [PMID 16189514]; ERBB3 (IP) [PMID 16189514]; GNAO1 (IP) [PMID 16189514]; GNAI1 (IP) [PMID 16189514]; GNAI2 (IP) [PMID 16189514]